Ligand: volagidemab
Type: antibody

Targets:
- glucagon receptor [GCGR] (antibody, antagonist; pIC50 7.7; human)
- glucagon receptor [Gcgr] (antibody, antagonist; pIC50 8.0; mouse)
- glucagon receptor [GCGR] (antibody, binding; pKB 8.8; human)
- glucagon receptor [Gcgr] (antibody, binding; pKB 9.1; mouse)